EC 1.11.2.2: myeloperoxidase (BRENDA) (part 1 of 4)
Synonyms: donor, hydrogen peroxide oxidoreductase, donor, hydrogen peroxideoxidoreductase, donor: H202 oxidoreductase, donor: H2O2 oxidoreductase, donor:H2O2 oxidoreductase, donor:hydrogen peroxide oxidoreductase, donor:hydrogen-peroxide oxidoreductase, EC 1.11.1.7, hemi-MPO, hemi-myeloperoxidase, LPO, MPO, myeloperoxidase, peroxinectin, properoxinectin, recombinant human MPO, rhMPO, tissue myeloperoxidase
BRENDA pathways: non-pathway related
MetaCyc pathways: isoniazid activation

Arnhold, J.; Furtmuller, P.G.; Regelsberger, G.; Obinger, C. Redox properties of the couple compound I/native enzyme of myeloperoxidase and eosinophil peroxidase (2001), Eur. J. Biochem., 268, 5142-5148.
Organisms: Homo sapiens
Protein: myeloperoxidase and eosinophil peroxidase
Substrates and products: analysis of kinetics for eosinophil peroxidase and myeloperoxidase
Cofactors: heme (myeloperoxidase)
Metals and ions: Fe
Localisation: azurophil granule
Source tissue: eosinophil; neutrophil
Subunits: dimer (disufide-linked dimer, myeloperoxidase); monomer (1 * 70000, eosinophil peroxidase)
Molecular weight: 70000 Da (1 * 70000, eosinophil peroxidase)

Mathy-Hartert, M.; Bourgeois, E.; Grulke, S.; Deby-Dupont, G.; Caudron, I.; Deby, C.; Lamy, M.; Serteyn, D. Purification of myeloperoxidase from equine polymorphonuclear leukocytes (1998), Can. J. Vet. Res., 62, 127-132.
Organisms: Equus caballus
Protein: horse, myeloperoxidase
Substrates and products: o-dianisidine + H2O2 -> ?
Cofactors: heme
Metals and ions: Fe
Source tissue: leukocyte (polymorphonuclear)
Post-translational modification: glycoprotein
Subunits: tetramer (two heavy and two light subunits, SDS-PAGE)
Molecular weight: 150000 Da (native PAGE)
pH optimum: 5.5 (myeloperoxidase)

Olsen, R.L.; Little, C. Studies on the subunits of human myeloperoxidase (1984), Biochem. J., 222, 701-709.
Organisms: Homo sapiens
Protein: myeloperoxidase
Natural substrates and products: antimicrobial function
Cofactors: heme
Localisation: azurophil granule
Source tissue: neutrophil
Post-translational modification: glycoprotein (small subunit less glycosylated than big one)
Subunits: dimer (1 * 57000 + 1 * 10500, myeloperoxidase, SDS-PAGE)
Molecular weight: 10500 Da (1 * 57000 + 1 * 10500, myeloperoxidase, SDS-PAGE); 57000 Da (1 * 57000 + 1 * 10500, myeloperoxidase, SDS-PAGE)

Bolscher, B.G.J.M.; Zoutberg, G.R.; Cuperus, R.A.; Wever, R. Vitamin C stimulates the chlorinating activity of human myeloperoxidase (1984), Biochim. Biophys. Acta, 784, 189-191.
Organisms: Homo sapiens
Protein: myeloperoxidase
Substrates and products: Cl- + H2O2 -> HOCl + H2O
Activators (+): ascorbic acid (200% activation at 0.002 mM and pH 5.2)
pH optimum: 5.2; 5.8 (with 0.002 mM ascorbic acid as activator)

Olsen, R.L.; Little, C. Purification and some properties of myeloperoxidase and eosinophil peroxidase from human blood (1983), Biochem. J., 209, 781-787.
Organisms: Homo sapiens
Protein: myeloperoxidase and eosinophil peroxidase
Metals and ions: Ca2+
Source tissue: leukocyte
Thermal stability: 65 °C (5 min without inactivation)
Stability: denaturation with 3.1 M guanidinium hydrochloride
Storage: -20°C, 0.1 M sodium acetate, pH 5.6, 0.5 M CaCl2, 0.05% w/v cetyltrimethylammonium bromide, 25% glycerol, many months, no activity loss, can be thawed and refrozen

Hewson, W.D.; Hager, L.P. Peroxidases, catalases and chloroperoxidase (1979), The Porphyrins (Dolphin, D. , ed. ) Academic Press, New York, 7, 295-332.
Organisms: Armoracia sp., Bos taurus, Homo sapiens, Raphanus sativus
Protein: myeloperoxidase has six isozymes [Homo sapiens]; japanese radish, 18 isozymes, here JRPa and JRPc [Raphanus sativus]
Natural substrates and products: I- + H2O2 -> ? [Homo sapiens]
Substrates and products: I- + H2O2 -> ? [Bos taurus, Armoracia sp.]
Cofactors: heme [Homo sapiens]; heme (derivative of mesoporphyrin IX) [Bos taurus]; heme (the free carboxyl groups at position 6 and 7 of the porphyrin ring are essential for catalytic activity) [Armoracia sp.]
Metals and ions: Fe [Bos taurus, Armoracia sp.]; Fe (two atoms of iron per molecule, high-spin) [Homo sapiens]
Source tissue: milk [Bos taurus]; root [Armoracia sp.]
Post-translational modification: glycoprotein [Homo sapiens]; glycoprotein (28% carbohydrate by weight) [Raphanus sativus]; glycoprotein (10% carbohydrate by weight) [Bos taurus]; glycoprotein (16.8-21% carbohydrate content) [Armoracia sp.]
Molecular weight: 41500 Da (JRPc, SDS-PAGE) [Raphanus sativus]; 54500 Da (JRPa, SDS-PAGE) [Raphanus sativus]

Bos, A.; Wever, R.; Roos, D. Characterization and quantification of the peroxidase in human monocytes (1978), Biochim. Biophys. Acta, 525, 37-44.
Organisms: Homo sapiens
Protein: myeloperoxidase
Natural substrates and products: myeloperoxidase kills microorganisms via a reaction that involves H2O2 and a halide
Substrates and products: I- + H2O2 -> ?; o-dianisidine + H2O2 -> ?
Inhibitors (-): Aminotriazole (3 mM inhibitory); H2O2 (higher concentrations than 0.135 mM inhibitory); NaN3 (0.3 mM inhibitory); o-Dianisidine (higher concentrations than 1.54 mM inhibitory)
Source tissue: monocyte
pH optimum: 4.5-5 (with o-dianisidine); 5.5 (with iodide)

Jantschko, W.; Furtmuller, P.G.; Zederbauer, M.; Jakopitsch, C.; Obinger, C. Kinetics of oxygen binding to ferrous myeloperoxidase (2004), Arch. Biochem. Biophys., 426, 91-97.
Organisms: Homo sapiens
Natural substrates and products: donor + H2O2 <=> oxidized donor + H2O (involved in immune defense reactions); donor + HOCl <=> oxidized donor + Cl- (involved in immune defense reactions)
Substrates and products: donor + H2O2 <=> oxidized donor + H2O; donor + HOCl <=> oxidized donor + Cl-
Source tissue: neutrophil

Ghibaudi, E.; Laurenti, E.; Pacchiardo, C.; Suriano, G.; Moguilevsky, N.; Pia Ferrari, R. Organic and inorganic substrates as probes for comparing native bovine lactoperoxidase and recombinant human myeloperoxidase (2003), J. Inorg. Biochem., 94, 146-154.
Organisms: Bos taurus, Homo sapiens
Substrates and products: 3,4-dihydroxyphenylacetic acid + H2O2 -> ? + H2O [Homo sapiens, Bos taurus]; catechol + H2O2 -> ? + H2O [Homo sapiens, Bos taurus]; dopamine + H2O2 -> ? + H2O [Homo sapiens, Bos taurus]; SCN- + H2O2 -> OSCN- + H2O [Homo sapiens, Bos taurus]
KM: 0.25 mM for SCN- (25°C, pH 5.5) [Homo sapiens]; 0.29 mM for SCN- (25°C, pH 5.5) [Bos taurus]; 0.52 mM for 3,4-dihydroxyphenylacetic acid (25°C, pH 5.5) [Bos taurus]; 0.64 mM for dopamine (25°C, pH 5.5) [Homo sapiens]; 1.84 mM for catechol (25°C, pH 5.5) [Bos taurus]; 21.1 mM for catechol (25°C, pH 5.5) [Homo sapiens]; 21.9 mM for 3,4-dihydroxyphenylacetic acid (25°C, pH 5.5) [Homo sapiens]; 136.3 mM for dopamine (25°C, pH 5.5) [Bos taurus]
kcat: 0.0000001 s-1 for dopamine (25°C, pH 5.5) [Homo sapiens]; 0.00000016 s-1 for SCN- (25°C, pH 5.5) [Homo sapiens]; 0.0000016 s-1 for dopamine (25°C, pH 5.5) [Bos taurus]; 0.0000033 s-1 for SCN- (25°C, pH 5.5) [Bos taurus]; 0.000012 s-1 for catechol (25°C, pH 5.5) [Homo sapiens]; 0.000022 s-1 for catechol (25°C, pH 5.5) [Bos taurus]
Source tissue: mammary gland [Bos taurus]; neutrophil (neutrophilic granulocytes) [Homo sapiens]
Cloning: expression in CHO cells [Homo sapiens]
Purification: purified from raw milk [Bos taurus]; recombinant MPO [Homo sapiens]
Names used: LPO [Bos taurus]; recombinant human MPO [Homo sapiens]; rhMPO [Homo sapiens]

Mathy-Hartert, M.; Deby-Dupont, G.; Melin, P.; Lamy, M.; Deby, C. Bactericidal activity against Pseudomonas aeruginosa is acquired by cultured human monocyte-derived macrophages after uptake of myeloperoxidase (1996), Experientia, 52, 167-174.
Organisms: Homo sapiens
Substrates and products: o-dianisidine + H2O2 -> oxidized o-dianisidine + H2O
Application: medicine (loading macrophages with exogenous myeloperoxidase could enhance their microbicidal activity, potentially useful therapeutic application)
Names used: MPO; myeloperoxidase

Mohammed, J.R.; Mohammed, B.S.; Pawluk, L.J.; Bucci, D.M.; Baker, N.R.; Davis, W.B. Purification and cytotoxic potential of myeloperoxidase in cystic fibrosis sputum (1988), J. Lab. Clin. Med., 112, 711-720.
Organisms: Homo sapiens
Natural substrates and products: possible role of the enzyme for neutrophil myeloperoxidase in cystic fibrosis lung disease
Substrates and products: o-dianisidine + H2O2 -> oxidized o-dianisidine + H2O
Source tissue: neutrophil; sputum (of cystic fibrosis)

Jantschko, W.; Furtmueller, P.G.; Zederbauer, M.; Neugschwandtner, K.; Lehner, I.; Jakopitsch, C.; Arnhold, J.; Obinger, C. Exploitation of the unusual thermodynamic properties of human myeloperoxidase in inhibitor design (2005), Biochem. Pharmacol., 69, 1149-1157.
Organisms: Homo sapiens
Natural substrates and products: I- + H2O2 -> ? (myeloperoxidase plays a fundamental role in oxidant production by neutrophils)
Substrates and products: 5-cyanoindole + H2O2 -> ?; 5-hydroxytryptamine + H2O2 -> ?; 5-nitroindole + H2O2 -> ?; I- + H2O2 -> ?; indole + H2O2 -> ?; tryptamine + H2O2 -> ?
Inhibitors (-): 5-chlorotryptamine (IC50: 0.00073 mM); 5-fluorotryptamine (IC50: 0.00079 mM)
IC50: 0.00073 mM for 5-chlorotryptamine (IC50: 0.00073 mM); 0.00079 mM for 5-fluorotryptamine (IC50: 0.00079 mM)
Source tissue: neutrophil
Application: medicine (the enzyme is an interesting target for anti-inflammatory therapy)
Names used: myeloperoxidase

Proteasa, G.; Tahboub, Y.R.; Galijasevic, S.; Raushel, F.M.; Abu-Soud, H.M. Kinetic evidence supports the existence of two halide binding sites that have a distinct impact on the heme iron microenvironment in myeloperoxidase (2007), Biochemistry, 46, 398-405.
Organisms: Homo sapiens
Protein: MPO (P05164)
Substrates and products: Br- + H2O2 -> ?; Cl- + H2O2 -> ?; I- + H2O2 -> ?; halides serve as substrates or inhibitors, existence of two halide binding sites that have a distinct impact on the heme iron microenvironment in myeloperoxidase; SCN- + H2O2 -> ?
Cofactors: heme
Inhibitors (-): Br-; Cl-; I-; halides serve as substrates or inhibitors, existence of two halide binding sites that have a distinct impact on the heme iron microenvironment in myeloperoxidase; SCN-
Source tissue: leukocyte
Names used: MPO; myeloperoxidase

Lin, X.; Cerenius, L.; Lee, B.L.; Soederhaell, K. Purification of properoxinectin, a myeloperoxidase homologue and its activation to a cell adhesion molecule (2007), Biochim. Biophys. Acta, 1770, 87-93.
Organisms: Pacifastacus leniusculus
Substrates and products: 2,2'-azino-bis-(3-ethylbenzthiazole-6-sulfonic acid) + H2O2 -> ? + H2O (both properoxinectin and peroxinectin are catalytically active as peroxidases)
Source tissue: hemocyte
Post-translational modification: proteolytic modification (extracellular processing of properoxinectin into an active cell adhesion protein)
Names used: peroxinectin; properoxinectin

Spalteholz, H.; Furtmueller, P.G.; Jakopitsch, C.; Obinger, C.; Schewe, T.; Sies, H.; Arnhold, J. Kinetic evidence for rapid oxidation of (-)-epicatechin by human myeloperoxidase (2008), Biochem. Biophys. Res. Commun., 371, 810-813.
Organisms: Homo sapiens
Substrates and products: (-)-epicatechin + H2O2 -> ? + H2O
Names used: MPO; myeloperoxidase

Meotti, F.C.; Senthilmohan, R.; Harwood, D.T.; Missau, F.C.; Pizzolatti, M.G.; Kettle, A.J. Myricitrin as a substrate and inhibitor of myeloperoxidase: Implications for the pharmacological effects of flavonoids (2008), Free Radic. Biol. Med., 44, 109-120.
Organisms: Homo sapiens
Substrates and products: myricitrin + H2O2 -> ? + H2O (myeloperoxidase is less efficient at oxidizing myricitrin at higher concentrations (0.05 mM) of H2O2)
Inhibitors (-): kaempferol (35% inhibition at 0.1 mM for 10 min); kaempferol-7-O-rhamnoside (8% inhibition at 0.1 mM for 10 min); myricetin (75% inhibition at 0.1 mM for 10 min); Myricitrin (51% inhibition at 0.1 mM for 10 min); quercetin (42% inhibition at 0.1 mM for 10 min)
Source tissue: leukocyte
Names used: myeloperoxidase

Devarajan, A.; Gaenko, A.V.; Ryde, U. Effect of covalent links on the structure, spectra, and redox properties of myeloperoxidase - a density functional study (2008), J. Inorg. Biochem., 102, 1549-1557.
Organisms: Homo sapiens
Substrates and products: chloride + H2O2 -> hypochlorous acid + H2O; guaiacol + H2O2 -> tetraguaiacol + H2O
Cofactors: heme (heme containing enzyme)
Source tissue: leukocyte
Names used: MPO; myeloperoxidase

Vaz, S.M.; Augusto, O. Inhibition of myeloperoxidase-mediated protein nitration by tempol: Kinetics, mechanism, and implications (2008), Proc. Natl. Acad. Sci. USA, 105, 8191-8196.
Organisms: Homo sapiens
Substrates and products: myeloperoxidase mediates protein tyrosine nitration; NO2- + H2O2 -> ?; tyrosine + H2O2 -> ?
Inhibitors (-): 4-hydroxy-2,2,6,6-tetra-methyl-1-piperidinyloxy radical (tempol, 0.01 mM tempol efficiently inhibits peroxidase-mediated RNase nitration)
Source tissue: leukocyte
Names used: MPO; myeloperoxidase

Shiba, Y.; Kinoshita, T.; Chuman, H.; Taketani, Y.; Takeda, E.; Kato, Y.; Naito, M.; Kawabata, K.; Ishisaka, A.; Terao, J.; Kawai, Y. Flavonoids as substrates and inhibitors of myeloperoxidase: molecular actions of aglycone and metabolites (2008), Chem. Res. Toxicol., 21, 1600-1609.
Organisms: Homo sapiens
Protein: MPO (P05164)
Substrates and products: quercetin + H2O2 -> oxidized quercetin + H2O; tyrosine + H2O2 -> dityrosine + H2O
Inhibitors (-): dityrosine (inhibits MPO-derived dityrosine formation in a dose-dependent manner); fisetin; kaempferol; luteolin; myricetin; Q3GA (inhibits MPO-derived dityrosine formation in a dose-dependent manner); quercetin (potent inhibitor, inhibits MPO-derived dityrosine formation in a dose-dependent manner); taxifolin
IC50: 0.00127 mM for quercetin; 0.00208 mM for kaempferol; 0.00387 mM for fisetin; 0.00422 mM for luteolin; 0.00663 mM for taxifolin
Source tissue: aorta (atherosclerotic aorta); HL-60 cell; macrophage; sputum
Names used: MPO; myeloperoxidase

Tan, S.; Wang, G.; Peng, M.; Zhang, X.; Shen, G.; Jiang, J.; Chen, F. Detection of myeloperoxidase activity in primary leukemic cells by an enhanced chemiluminescent assay for differentiation between acute lymphoblastic and non-lymphoblastic leukemia (2009), Clin. Chim. Acta, 403, 216-218.
Organisms: Homo sapiens
Source tissue: acute nonlymphoblastic leukemia cell; bone marrow mononuclear cell
Names used: MPO; myeloperoxidase

Chiu, W.C.; Wang, Y.C.; Chien, Y.W.; Hou, Y.C.; Hu, Y.M.; Yeh, S.L. Effects of dietary fish oil supplementation on cellular adhesion molecule expression and tissue myeloperoxidase activity in hypercholesterolemic mice with sepsis (2009), J. Nutr. Biochem., 20, 254-260.
Organisms: Mus musculus
Substrates and products: tetramethylbenzidine + H2O2 -> ?
Activators (+): hypercholesterolemia results in higher tissue MPO activities, the influences of fish oil on MPO activities are not obvious in hypercholesterolemic mice with sepsis
Source tissue: intestine; kidney; liver; lung
Names used: MPO; tissue myeloperoxidase

Sajad, M.; Zargan, J.; Chawla, R.; Umar, S.; Sadaqat, M.; Khan, H.A. Hippocampal neurodegeneration in experimental autoimmune encephalomyelitis (EAE): potential role of inflammation activated myeloperoxidase (2009), Mol. Cell. Biochem., 328, 183-188.
Organisms: Rattus norvegicus
Substrates and products: guaiacol + H2O2 -> tetraguaiacol + H2O
Activators (+): myelin oligodendrocyte protein (MPO activity increases significantly in the myelin oligodendrocyte protein treated rats (0.05 mg))
Source tissue: hippocampus; neutrophil
Names used: MPO; myeloperoxidase

Gray, E.; Thomas, T.L.; Betmouni, S.; Scolding, N.; Love, S. Elevated myeloperoxidase activity in white matter in multiple sclerosis (2008), Neurosci. Lett., 444, 195-198.
Organisms: Homo sapiens
Source tissue: cerebral white matter (in homogenates of multiple sclerosis white matter, demyelination is associated with significantly elevated MPO activity); macrophage; microglia
Names used: MPO; myeloperoxidase

Brasen, J.C.; Lunding, A.; Olsen, L.F. Human myeloperoxidase catalyzes an oscillating peroxidase-oxidase reaction (2004), Arch. Biochem. Biophys., 431, 55-62.
Organisms: Homo sapiens
Substrates and products: Cl- + H2O2 -> HClO + H2O; NADH + O2 + H+ -> NAD+ + H2O2 (myeloperoxidase is capable of catalyzing an oscillating peroxidase-oxidase reaction, when chloride is present in the reaction mixture)
Cofactors: heme
Source tissue: neutrophil
Names used: MPO

Spalteholz, H.; Panasenko, O.M.; Arnhold, J. Formation of reactive halide species by myeloperoxidase and eosinophil peroxidase (2006), Arch. Biochem. Biophys., 445, 225-234.
Organisms: Homo sapiens
Natural substrates and products: Cl- + H2O2 -> HClO + H2O
Substrates and products: 1-palmitoyl-2-oleoyl-sn-glycero-3-phosphocholine + Br- + H2O2 -> ? (the formation of bromohydrins by the MPO-H2O2-bromide system using physiological chloride concentrations occurs only at acidic pH values but not at pH 7.4); 1-palmitoyl-2-oleoyl-sn-glycero-3-phosphocholine + Cl- + H2O2 -> ? (the formation of chlorohydrins by the MPO-H2O2-chloride system using physiological chloride concentrations occurs only at acidic pH values but not at pH 7.4)
Cofactors: heme
Source tissue: neutrophil
Names used: donor, hydrogen peroxideoxidoreductase; MPO

Senthilmohan, R.; Kettle, A.J. Bromination and chlorination reactions of myeloperoxidase at physiological concentrations of bromide and chloride (2006), Arch. Biochem. Biophys., 445, 235-244.
Organisms: Homo sapiens
Substrates and products: Br- + H2O2 -> HBrO + H2O (at physiological concentrations of chloride and bromide, hypobromous acid can be a major oxidant produced by myeloperoxidase); Cl- + H2O2 -> HClO + H2O; bromide, at physiological concentrations, promotes a dramatic increase in bromination of human serum albumin catalyzed by myeloperoxidase; thiocyanate + H2O2 -> hypothiocyanite + H2O
pH range: 5-7.8 (between pH 5.0 and 7.0, myeloperoxidase converts about 90% of available hydrogen peroxide to hypochlorous acid and the remainder to hypobromous acid. Above pH 7, there is an abrupt rise in the yield of hypobromous acid. At pH 7.8, it accounts for 40% of the hydrogen peroxide)

Allegra, M.; Furtmuller, P.G.; Jantschko, W.; Zederbauer, M.; Tesoriere, L.; Livrea, M.A.; Obinger, C. Mechanism of interaction of betanin and indicaxanthin with human myeloperoxidase and hypochlorous acid (2005), Biochem. Biophys. Res. Commun., 332, 837-844.
Organisms: Homo sapiens
Natural substrates and products: Cl- + H2O2 -> HClO + H2O; monochlorodimedon + Cl- -> dichlorodimedon
Cofactors: heme
Activators (+): betanin (low micromolar betanin concentrations enhance the chlorination activity of MPO at pH 7.0, increasing the betanin concentration up to 0.006 mM dramatically increases the chlorination rate of monochlorodimedon); indicaxanthin (at neutral pH and depending on their concentration, indicaxanthin can exhibit a stimulating and inhibitory effect on the chlorination activity of MPO)
Inhibitors (-): betanin (higher micromolar betanin concentrations inhibit the MPO-mediated chlorination reactions by scavenging of hypochlorous acid); indicaxanthin (at neutral pH and depending on their concentration, indicaxanthin can exhibit a stimulating and inhibitory effect on the chlorination activity of MPO, whereas at pH 5.0 only inhibitory effects are observed even at micromolar concentrations)
pH optimum: 5
Names used: MPO

Kettle, A.J.; Gedye, C.A.; Hampton, M.B.; Winterbourn, C.C. Inhibition of myeloperoxidase by benzoic acid hydrazides (1995), Biochem. J., 308, 559-563.
Organisms: Homo sapiens
Natural substrates and products: Cl- + H2O2 + H+ -> HClO + H2O
Substrates and products: tetramethylbenzidine + H2O2 + H+ -> ?
Cofactors: heme
Inhibitors (-): 3-methoxybenzoic acid hydrazide; 3-nitrobenzoic acid hydrazide; 4-aminobenzoic acid hydrazide (most potent inhibitor of peroxidation, it irreversibly inhibits HOCl production by the purified myeloperoxidase. With neutrophils stimulated with opsonized zymosan or phorbol myristate acetate, 4-aminobenzoic acid hydrazide inhibits HOCI production by up to 90%); 4-chlorobenzoic acid hydrazide; 4-hydroxybenzoic acid hydrazide; 4-methoxybenzoic acid hydrazide; benzoic hydrazide; Salicylhydroxamic acid (salicylhydroxamic acid is a much poorer inhibitor of HOCI production with neutrophils stimulated with opsonized zymosan (0.2 mM is required for complete inhibition))
IC50: 0.0003 mM for 4-aminobenzoic acid hydrazide (at 37°C, in 50 mM acetate buffer, pH 5.4); 0.032 mM for Salicylhydroxamic acid (at 37°C, in 50 mM acetate buffer, pH 5.4)
Names used: donor: H2O2 oxidoreductase

van Dalen, C.J.; Whitehouse, M.W.; Winterbourn, C.C.; Kettle, A.J. Thiocyanate and chloride as competing substrates for myeloperoxidase (1997), Biochem. J., 327, 487-492.
Organisms: Homo sapiens
Natural substrates and products: Cl- + H2O2 + H+ -> HClO + H2O (physiological substrate of myeloperoxidase); thiocyanate + H2O2 + H+ -> hypothiocyanite + H2O (thiocyanate is a major physiological substrate of myeloperoxidase and most favoured substrate compared to chloride and bromide)
Substrates and products: Br- + H2O2 + H+ -> HBrO + H2O; Cl- + H2O2 + H+ -> HClO + H2O; I- + H2O2 + H+ -> HIO + H2O; thiocyanate + H2O2 + H+ -> hypothiocyanite + H2O (thiocyanate is the most favoured substrate compared to chloride and bromide. With 0.1 mM thiocyanate about 50% of the H2O2 present is converted into hypothiocyanite, the rate of H2O2 loss catalysed by myeloperoxidase in the presence of 100 mM chloride doubles when 0.1 mM thiocyanate is added, and is maximal with 1 mM thiocyanate)
Cofactors: heme
Inhibitors (-): 5-thio-2-nitrobenzoic acid (competitive inhibitor of myeloperoxidase)
KM: 0.5 mM for thiocyanate (in 100 mM phosphate buffer, pH 7.4, at 21°C); 2 mM for Br- (in 100 mM phosphate buffer, pH 7.4, at 21°C); 175 mM for Cl- (in 100 mM phosphate buffer, pH 7.4, at 21°C)
Source tissue: leukocyte; neutrophil
Molecular weight: 15500 Da (SDS-PAGE under reducing conditions gives three bands with molecular masses of 57000, 39000 and 15000 Da, respectively); 39000 Da (SDS-PAGE under reducing conditions gives three bands with molecular masses of 57000, 39000 and 15000 Da, respectively); 57000 Da (SDS-PAGE under reducing conditions gives three bands with molecular masses of 57000, 39000 and 15000 Da, respectively)
Names used: MPO

Capeillere-Blandin, C.; Martin, C.; Gaggero, N.; Pasta, P.; Carrea, G.; Colonna, S. Sulphoxidation reaction catalysed by myeloperoxidase from human leucocytes (1998), Biochem. J., 335, 27-33.
Organisms: Homo sapiens
Substrates and products: 1-acetyl-4-(methylsulfanyl)benzene + H2O2 + H+ -> ?; 1-chloro-4-(methylsulfanyl)benzene + H2O2 + H+ -> ?; 1-methoxy-4-(methylsulfanyl)benzene + H2O2 + H+ -> ?; 1-methyl-4-(methylsulfanyl)benzene + H2O2 + H+ -> ?; 1-nitro-4-(methylsulfanyl)benzene + H2O2 + H+ -> ?; 4-(methylsulfanyl)aniline + H2O2 + H+ -> ?; 4-tolyl methyl sulfide + H2O2 + H+ -> ?; benzothiophene + H2O2 + H+ -> ?; benzyl methyl sulfide + H2O2 + H+ -> ?; Cl- + H2O2 + H+ -> HClO + H2O; phenyl propan-2-yl sulfide + H2O2 + H+ -> ?; thioanisole + H2O2 + H+ -> ?
Cofactors: heme
Activators (+): chloride (in the presence of 100 mM NaCl the catalytic efficiency of MPO increases 3-4fold whatever the sulfide considered, the rate of 4-tolyl methyl sulphide oxidation enhancement is about 8fold at 120 mM NaCl)
Inhibitors (-): H2O2 (at pH 5.0, H2O2 at high concentrations inhibits the enzyme. The rate of sulfoxide formation increases as the H2O2 concentration increases up to 0.2 mM, while a further increase in concentration results in a decrease in the rate of sulfoxide formation (40% inhibition at 1 mM H2O2)); Sulfide (at high sulfide concentrations, enzymic inhibition is observed above 0.25 mM (20% inhibition at 0.3 mM sulfide))
KM: 0.012 mM for 1-methoxy-4-(methylsulfanyl)benzene (in the absence of NaCl, in 50 mM acetate buffer, pH 5.0, at 20°C); 0.016 mM for 1-acetyl-4-(methylsulfanyl)benzene (in the absence of NaCl, in 50 mM acetate buffer, pH 5.0, at 20°C); 0.018 mM for thioanisole (in the presence of 100 mM NaCl, in 50 mM acetate buffer, pH 5.0, at 20°C); 0.02 mM for thioanisole (in the absence of NaCl, in 50 mM acetate buffer, pH 5.0, at 20°C); 0.026 mM for phenyl propan-2-yl sulfide (in the presence of 100 mM NaCl, in 50 mM acetate buffer, pH 5.0, at 20°C); 0.027 mM for 1-chloro-4-(methylsulfanyl)benzene (in the absence of NaCl, in 50 mM acetate buffer, pH 5.0, at 20°C); 0.03 mM for 1-methoxy-4-(methylsulfanyl)benzene (in the presence of 100 mM NaCl, in 50 mM acetate buffer, pH 5.0, at 20°C); 0.032 mM for 1-methyl-4-(methylsulfanyl)benzene (in the absence of NaCl, in 50 mM acetate buffer, pH 5.0, at 20°C); 0.039 mM for 1-acetyl-4-(methylsulfanyl)benzene (in the presence of 100 mM NaCl, in 50 mM acetate buffer, pH 5.0, at 20°C); 0.04 mM for 1-methyl-4-(methylsulfanyl)benzene (in the presence of 100 mM NaCl, in 50 mM acetate buffer, pH 5.0, at 20°C); 0.041 mM for phenyl propan-2-yl sulfide (in the absence of NaCl, in 50 mM acetate buffer, pH 5.0, at 20°C); 0.05 mM for benzyl methyl sulfide (in the presence of 100 mM NaCl, in 50 mM acetate buffer, pH 5.0, at 20°C); 0.057 mM for 4-(methylsulfanyl)aniline (in the absence of NaCl, in 50 mM acetate buffer, pH 5.0, at 20°C); 0.066 mM for 1-nitro-4-(methylsulfanyl)benzene (in the absence of NaCl, in 50 mM acetate buffer, pH 5.0, at 20°C); 0.067 mM for 1-chloro-4-(methylsulfanyl)benzene (in the presence of 100 mM NaCl, in 50 mM acetate buffer, pH 5.0, at 20°C); 0.07 mM for H2O2 (in 50 mM acetate buffer, pH 5.0, at 20°C); 0.072 mM for benzothiophene (in the presence of 100 mM NaCl, in 50 mM acetate buffer, pH 5.0, at 20°C); 0.076 mM for 1-nitro-4-(methylsulfanyl)benzene (in the presence of 100 mM NaCl, in 50 mM acetate buffer, pH 5.0, at 20°C); 0.081 mM for benzothiophene (in the absence of NaCl, in 50 mM acetate buffer, pH 5.0, at 20°C); 0.083 mM for benzyl methyl sulfide (in the absence of NaCl, in 50 mM acetate buffer, pH 5.0, at 20°C); 0.104 mM for 4-(methylsulfanyl)aniline (in the presence of 100 mM NaCl, in 50 mM acetate buffer, pH 5.0, at 20°C)
kcat: 0.43 s-1 for 1-methoxy-4-(methylsulfanyl)benzene (in the absence of NaCl, in 50 mM acetate buffer, pH 5.0, at 20°C); 1 s-1 for benzyl methyl sulfide (in the absence of NaCl, in 50 mM acetate buffer, pH 5.0, at 20°C); 1 s-1 for benzothiophene (in the absence of NaCl, in 50 mM acetate buffer, pH 5.0, at 20°C); 1.6 s-1 for benzothiophene (in the presence of 100 mM NaCl, in 50 mM acetate buffer, pH 5.0, at 20°C); 1.8 s-1 for 1-nitro-4-(methylsulfanyl)benzene (in the absence of NaCl, in 50 mM acetate buffer, pH 5.0, at 20°C); 3 s-1 for 1-methyl-4-(methylsulfanyl)benzene (in the absence of NaCl, in 50 mM acetate buffer, pH 5.0, at 20°C); 4 s-1 for thioanisole (in the absence of NaCl, in 50 mM acetate buffer, pH 5.0, at 20°C); 4.2 s-1 for 1-acetyl-4-(methylsulfanyl)benzene (in the absence of NaCl, in 50 mM acetate buffer, pH 5.0, at 20°C); 5 s-1 for 1-chloro-4-(methylsulfanyl)benzene (in the absence of NaCl, in 50 mM acetate buffer, pH 5.0, at 20°C); 5.5 s-1 for 1-nitro-4-(methylsulfanyl)benzene (in the presence of 100 mM NaCl, in 50 mM acetate buffer, pH 5.0, at 20°C); 6 s-1 for 1-methoxy-4-(methylsulfanyl)benzene (in the presence of 100 mM NaCl, in 50 mM acetate buffer, pH 5.0, at 20°C); 7.3 s-1 for phenyl propan-2-yl sulfide (in the absence of NaCl, in 50 mM acetate buffer, pH 5.0, at 20°C); 8 s-1 for benzyl methyl sulfide (in the presence of 100 mM NaCl, in 50 mM acetate buffer, pH 5.0, at 20°C); 10 s-1 for 4-(methylsulfanyl)aniline (in the absence of NaCl, in 50 mM acetate buffer, pH 5.0, at 20°C); 12 s-1 for thioanisole (in the presence of 100 mM NaCl, in 50 mM acetate buffer, pH 5.0, at 20°C); 14 s-1 for phenyl propan-2-yl sulfide (in the presence of 100 mM NaCl, in 50 mM acetate buffer, pH 5.0, at 20°C); 20 s-1 for 1-methyl-4-(methylsulfanyl)benzene (in the presence of 100 mM NaCl, in 50 mM acetate buffer, pH 5.0, at 20°C); 35 s-1 for 1-chloro-4-(methylsulfanyl)benzene (in the presence of 100 mM NaCl, in 50 mM acetate buffer, pH 5.0, at 20°C); 40 s-1 for 4-(methylsulfanyl)aniline (in the presence of 100 mM NaCl, in 50 mM acetate buffer, pH 5.0, at 20°C); 56 s-1 for 1-acetyl-4-(methylsulfanyl)benzene (in the presence of 100 mM NaCl, in 50 mM acetate buffer, pH 5.0, at 20°C)
Source tissue: leukocyte
Names used: MPO

Ximenes, V.F.; Maghzal, G.J.; Turner, R.; Kato, Y.; Winterbourn, C.C.; Kettle, A.J. Serotonin as a physiological substrate for myeloperoxidase and its superoxide-dependent oxidation to cytotoxic tryptamine-4,5-dione (2010), Biochem. J., 425, 285-293.
Organisms: Homo sapiens
Protein: MPO (P05164)
Natural substrates and products: ascorbate + H2O2 -> ?; Br- + H2O2 -> ?; Cl- + H2O2 -> HClO + H2O (main reducing substrate for myeloperoxidase); nitric oxide + H2O2 -> ?; nitrite + H2O2 -> ?; thiocyanate + H2O2 -> hypothiocyanite + H2O; tyrosine + H2O2 -> ?
Substrates and products: serotonin + H2O2 -> serotonin dimer + H2O (favoured substrate of myeloperoxidase, only ascorbate blocks oxidation of serotonin); serotonin + superoxide -> tryptamine-4,5-dione + H2O
Cofactors: heme
Activators (+): serotonin (at low micromolar concentrations (below 0.02 mM), serotonin enhances hypochlorite production by both purified myeloperoxidase and neutrophils)
Inhibitors (-): serotonin (at higher concentrations than 0.02 mM, serotonin almost completely blocks the formation of hypochlorite)
Function: physiological function (oxidation of serotonin by myeloperoxidase may profoundly influence inflammatory processes)
Source tissue: neutrophil

Furtmuller, P.G.; Burner, U.; Obinger, C. Reaction of myeloperoxidase compound I with chloride, bromide, iodide, and thiocyanate (1998), Biochemistry, 37, 17923-17930.
Organisms: Homo sapiens
Protein: MPO (P05164)
Natural substrates and products: Cl- + H2O2 + H+ -> HClO + H2O
Substrates and products: Br- + H2O2 + H+ -> HBrO + H2O; I- + H2O2 + H+ -> HIO + H2O (iodide is a better electron donor for MPO compound I than Br-); thiocyanate + H2O2 + H+ -> hypothiocyanate + H2O
Cofactors: heme
Function: physiological function (myeloperoxidase plays a fundamental role in oxidant production by neutrophils)
Source tissue: neutrophil
Names used: donor:H2O2 oxidoreductase; MPO

Blair-Johnson, M.; Fiedler, T.; Fenna, R. Human myeloperoxidase: structure of a cyanide complex and its interaction with bromide and thiocyanate substrates at 1.9 A resolution (2001), Biochemistry, 40, 13990-13997.
Organisms: Homo sapiens
Protein: MPO (P05164)
Substrates and products: Cl- + H2O2 + H+ -> HClO + H2O; thiocyanate + H2O2 + H+ -> hypothiocyanate + H2O
Cofactors: heme
Inhibitors (-): cyanide
Subunits: homodimer (x-ray crystallography)
Crystal structure: hanging drop vapor diffusion method, native MPO is crystallized with 16% (w/v) polyethylene glycol (PEG) 8000, 50 mM ammonium sulfate, 50 mM sodium acetate, 2 mM calcium acetate, and 50 mM sodium thiocyanate at 22°C and pH 5.5 for 24 h
Names used: donor, hydrogen peroxide oxidoreductase; EC 1.11.1.7; MPO

Vlasova, II; Arnhold, J.; Osipov, A.N.; Panasenko, O.M. pH-dependent regulation of myeloperoxidase activity (2006), Biochemistry, 71, 667-677.
Organisms: Homo sapiens
Substrates and products: Cl- + H2O2 + H+ -> HClO + H2O (at acidic pH, chlorinating activity of MPO dominates); guaiacol + H2O2 -> ? (at neutral pH MPO has higher affinity to peroxidase substrate guaiacol)
Function: physiological function (balance between peroxidase and chlorinating activities of myeloperoxidase is very important for the enhancement of antimicrobial action and prevention of damage caused by hypochlorite)
Localisation: phagosome
pH optimum: 4.7-6 (optimum pH for peroxidase activity of MPO); 7.4 (optimum pH for chlorinating activity of MPO, at pH 7.4 chloride ions do not compete with guaiacol up to the concentration of 150 mM)
Names used: MPO